RPS1A (SGD:S000004433)
Organism: Saccharomyces cerevisiae S288C
Type: Gene Ontology causal activity model

Annotated activities:
- RPS1A acts in cytoplasmic translation [PMID 9559554]
- RPS1A acts in maturation of SSU-rRNA from tricistronic rRNA transcript (SSU-rRNA, 5.8S rRNA, LSU-rRNA) [PMID 16246728]
- RPS1A has structural constituent of ribosome [PMID 9559554]
Other statements:
- RPS1A (part of 90S preribosome) [PMID 12150911]
- RPS1A (part of cytosolic small ribosomal subunit) [PMID 9559554]